# BioQ regulon

Organism: Corynebacterium diphtheriae NCTC 13129
Source: RegPrecise 3
Regulator type: Transcription factor
Regulation mode: repressor
Size: 7 genes in 4 operons
Method: comparative genomics reconstruction; positions are relative to the first gene's start codon

Regulated operons:
Operon bioA-bioD
  Sites: ATTGAACGCTGTTCAAT at -103 (score 6); ATTAAACGGTGTTCAAT at -26 (score 5.6)
  bioA (DIP1191): Adenosylmethionine-8-amino-7-oxononanoate aminotransferase (EC 2.6.1.62)
  bioD (DIP1192): Dethiobiotin synthetase (EC 6.3.3.3)
Operon bioW-bioF
  Site: ATTGAACACTGTTTAAC at -20 (score 5.4)
  bioW (DIP1381): Pimeloyl-CoA synthase (EC 6.2.1.14)
  bioF (DIP1382): 8-amino-7-oxononanoate synthase (EC 2.3.1.47)
Operon bioB
  Site: ATTGAAAGGTGTTCAAT at -24 (score 5.4)
  bioB (DIP1124): Biotin synthase (EC 2.8.1.6)
Operon bioB-cg0096
  Site: ATTAAACACCGTTCAAT at -15 (score 5.6)
  bioB (DIP0105): Biotin synthase (EC 2.8.1.6)
  cg0096 (DIP0106): conserved hypothetical protein

Biological process: Biotin biosynthesis
Effector: Biotin
Regulator family: TetR
Regulator locus tag: DIP1571
Regulog: BioQ - Corynebacteriaceae
